Reaction: emodin dianthrone (MNXM11487) + a reduced two electron carrier (MNXM36) + O2 (MNXM735438) = 1,3,4,6,8,15-Hexahydroxy-10,13-dimethyl-dibenzo[a,o]perylene-7,16-dione (MNXM1366940) + Acceptor (MNXM8975) + 2 H2O (WATER)
Not balanced or not checked.
Compounds:
- emodin dianthrone (MNXM11487; metacycM:CPD-9558), C30H20O8, charge 0, SMILES CC1=CC2=C(C(=O)C3=C(C=C(O)C=C3O)/C2=C2/C3=C(C(=O)C4=C2C=C(O)C=C4O)C(O)=CC(C)=C3)C(O)=C1
- a reduced two electron carrier (MNXM36; metacycM:Donor-H2), H4*, charge 0, SMILES [H][*]([H])([H])[H]
- O2 (MNXM735438; chebi:15379), O2, charge 0, SMILES O=O
- 1,3,4,6,8,15-Hexahydroxy-10,13-dimethyl-dibenzo[a,o]perylene-7,16-dione (MNXM1366940; seedM:cpd25733), C30H16O8, charge -2, SMILES CC1=CC(O)=C2C(=C1)C1=C3C4=CC(C)=CC(O)=C4C(O)=C4C(=O)C=C([O-])C(=C43)C3=C1C(=C2O)C(=O)C=C3[O-]
- Acceptor (MNXM8975; keggC:C00028)
- H2O (WATER; mnx:WATER), H2O, charge 0, SMILES [H]O[H]

The same reaction in each source database:
- ModelSEED: O2 + emodin dianthrone + Donor-H2 = 2 H2O + 2 H+ + Acceptor + 1,3,4,6,8,15-Hexahydroxy-10,13-dimethyl-dibenzo[a,o]perylene-7,16-dione

Names: phenolic oxidative coupling protein

Source identifiers: ModelSEED rxn44325
MetaNetX MNXR197157
